An enzyme

## Reaction
* 3 malonyl-CoA + N-methylanthraniloyl-CoA = 4 CoA + 1,3-dihydroxy-N-methylacridone + 3 CO2

## Reactions in KEGG
* 3 Malonyl-CoA + N-Methylanthraniloyl-CoA <=> 4 CoA + 1,3-Dihydroxy-N-methylacridone + 3 CO2 + H2O (R07250)

## Substrates
* malonyl-CoA; N-methylanthraniloyl-CoA

## Products
* CoA; 1,3-dihydroxy-N-methylacridone; CO2

## Pathways
* Biosynthesis of various alkaloids (map00996)
* Biosynthesis of secondary metabolites (map01110)

The enzyme described above: acridone synthase
EC 2.3.1.159
Class: Transferases > Acyltransferases > Transferring groups other than aminoacyl groups
Systematic name: malonyl-CoA:N-methylanthraniloyl-CoA malonyltransferase (cyclizing)

## Comment
* Belongs to a superfamily of plant polyketide synthases. Has many similarities to chalcone and stilbene synthases (see reaction synthesis)

## Orthologs
* acridone synthase (K12644)

## History
* EC 2.3.1.159 created 2002

## References
* Baumert A et al. Purification and properties of acridone synthase from cell suspension cultures of Ruta graveolens L. Z Naturforsch [C] 49:26-32 (1994) PMID:8148006
* Maier W et al. Synthesis of 1,3-dihydroxy-N-methylacridone and its conversion to rutacridone by cell-free extracts of Ruta-graveolens cell cultures. Phytochemistry 32:691-698 (1993)
* Lukacin R et al. Native acridone synthases I and II from Ruta graveolens L. form homodimers FEBS Lett 448:135-40 (1999) PMID:10217426
* Junghanns KT et al. Differential regulation and distribution of acridone synthase in Ruta graveolens. Phytochemistry 49:403-11 (1998) PMID:9747538
